A drug

Properties
- Formula: C27H36N2O4
- Exact mass: 452.2675
- Mol weight: 452.58

Efficacy
- Antiarrhythmic, Calcium channel blocker

Targets
- CACNA1-L

Pathways of the targets
- Calcium signaling pathway (hsa04020)
- cAMP signaling pathway (hsa04024)
- Cardiac muscle contraction (hsa04260)
- Vascular smooth muscle contraction (hsa04270)

Metabolism
- Enzyme: CYP3A4, CYP3A5

Class
- Cardiovascular agent
- DG01575  Calcium channel blocker
- DG01496  Calcium channel L type blocker
- Metabolizing enzyme substrate
- DG01633  CYP3A/CYP3A4 substrate
- DG02913  CYP3A4 substrate
- DG02925  CYP3A5 substrate

This drug is Etripamil (USAN/INN).
KEGG drug D10932
Also called: Cardamyst (TN)

Classification
- Anatomical Therapeutic Chemical (ATC) classification > C CARDIOVASCULAR SYSTEM > C08 CALCIUM CHANNEL BLOCKERS > C08D SELECTIVE CALCIUM CHANNEL BLOCKERS WITH DIRECT CARDIAC EFFECTS > C08DA Phenylalkylamine derivatives > C08DA03 Etripamil
- Drug groups > Cardiovascular agent > DG01575  Calcium channel blocker > DG01496  Calcium channel L type blocker
- Drug groups > Metabolizing enzyme substrate > DG01633  CYP3A/CYP3A4 substrate > DG02913  CYP3A4 substrate
- Drug groups > Metabolizing enzyme substrate > DG02925  CYP3A5 substrate
- Target-based classification of drugs > Ion channels > Voltage-gated ion channels > Calcium channels > CACNA1-L
- New drug approvals in the USA [br08319.html] > New molecular entities and new therapeutic biological products
- New drug approvals in the USA, Europe and Japan [br08328.html] > Approval dates by FDA, EMA and PMDA
- Drug metabolizing enzymes and transporters [br08309.html] > Drug metabolizing enzymes

Comment
- Phenylalkylamine derivative
- Treatment of paroxysmal supraventricular tachycardia (PSVT)
- ATC code: C08DA03
- Product: D10932<US>

Cross-references
- CAS: 1593673-23-4
- PubChem: 342581789
